C2a,C3b,C4b,C5b convertase

Organism: Homo sapiens

Reactions it takes part in:
Complement C5b + C2a,C3b,C4b Convertase => C2a,C3b,C4b,C5b convertase
C2a,C3b,C4b,C5b convertase + Complement component C6 => [C2a,C3b,C4b,C5b convertase:Complement component C6]
[C2a,C3b,C4b,C5b convertase:Complement component C6] + Complement component C8  => C2a,C3b,C4b Convertase + C5,C6,C7 convertase
[C2a,C3b,C4b,C5b convertase:Complement component C6] + Complement component C7 => C5,C6,C7 convertase + C2a,C3b,C4b Convertase

Subunits:
Complement C2 (C2, UniProt P06681), EC 3.4.21.43. Component C2 which is part of the classical pathway of the complement system is cleaved by activated factor C1 into two fragments: C2b and C2a. C2a, a serine protease, then combines with complement factor C4b to generate the C3 or C5 convertase.
Complement C3 (C3, UniProt P01024). C3 plays a central role in the activation of the complement system. Its processing by C3 convertase is the central reaction in both classical and alternative complement pathways. After activation C3b can bind covalently, via its reactive thioester, to cell surface carbohydrates or immune aggregates.
Complement C4-B (C4B, UniProt P0C0L5). Non-enzymatic component of the C3 and C5 convertases and thus essential for the propagation of the classical complement pathway. Covalently binds to immunoglobulins and immune complexes and enhances the solubilization of immune aggregates and the clearance of IC through CR1 on erythrocytes. C4A isotype is responsible for effective binding to form amide bonds with immune aggregates or protein antigens, while C4B isotype catalyzes the transacylation of the thioester carbonyl group to form ester bonds with carbohydrate antigens.
Complement C5b (C5, UniProt P01031). Activation of C5 by a C5 convertase initiates the spontaneous assembly of the late complement components, C5-C9, into the membrane attack complex. C5b has a transient binding site for C6. The C5b-C6 complex is the foundation upon which the lytic complex is assembled.